Type: synthetic organic

Targets:
1. farnesyl diphosphate synthase [FDPS] (inhibitor, inhibition; pIC50 8.2; human; PMID 18327899)
2. farnesyl diphosphate synthase [FDPS] (inhibitor, inhibition; pKi 7.9; human; PMID 18327899)
3. farnesyl diphosphate synthase [FDPS] (inhibitor, inhibition; pIC50 7.1; human; PMID 18327899)
4. farnesyl diphosphate synthase [FDPS] (inhibitor, inhibition; pKi 9.0; human; PMID 18327899)

Ligand: NE97220